androsterone 3alpha-sulfate(in) + ATP + H2O = androsterone 3alpha-sulfate(out) + ADP + phosphate + H(+)
Rhea reaction RHEA:86831

Left side:
- androsterone 3alpha-sulfate [androsterone sulfate(1−)] (inside): CHEBI:133003; formula C19H29O5S, charge -1; SMILES C[C@]12CC[C@@H](OS(=O)(=O)[O-])C[C@@H]1CC[C@@H]1[C@@H]2CC[C@]2(C)C(=O)CC[C@@H]12
- ATP [ATP(4−)]: CHEBI:30616; formula C10H12N5O13P3, charge -4; SMILES Nc1ncnc2c1ncn2[C@@H]1O[C@H](COP(=O)([O-])OP(=O)([O-])OP(=O)([O-])[O-])[C@@H](O)[C@H]1O
- H2O [water]: CHEBI:15377; formula H2O, charge 0; SMILES O
Right side:
- androsterone 3alpha-sulfate [androsterone sulfate(1−)] (outside): CHEBI:133003; formula C19H29O5S, charge -1; SMILES C[C@]12CC[C@@H](OS(=O)(=O)[O-])C[C@@H]1CC[C@@H]1[C@@H]2CC[C@]2(C)C(=O)CC[C@@H]12
- ADP [ADP(3−)]: CHEBI:456216; formula C10H12N5O10P2, charge -3; SMILES Nc1ncnc2c1ncn2[C@@H]1O[C@H](COP(=O)([O-])OP(=O)([O-])[O-])[C@@H](O)[C@H]1O
- phosphate [hydrogenphosphate]: CHEBI:43474; formula HO4P, charge -2; SMILES O=P([O-])([O-])O
- H(+) [hydron]: CHEBI:15378; formula H, charge 1; SMILES [H+]
Reaction SMILES (left to right): [H][C@@]12CC[C@]3([H])[C@]([H])(CC[C@]4(C)C(=O)CC[C@@]34[H])[C@@]1(C)CC[C@@H](OS(=O)(=O)[O-])C2.NC1=NC=NC2=C1N=CN2[C@@H]1O[C@H](COP(=O)([O-])OP(=O)([O-])OP(=O)([O-])[O-])[C@@H](O)[C@H]1O.[H]O[H]>>[H][C@@]12CC[C@]3([H])[C@]([H])(CC[C@]4(C)C(=O)CC[C@@]34[H])[C@@]1(C)CC[C@@H](OS(=O)(=O)[O-])C2.NC1=NC=NC2=C1N=CN2[C@@H]1O[C@H](COP(=O)([O-])OP(=O)([O-])[O-])[C@@H](O)[C@H]1O.O=P([O-])([O-])O.[H+]
Status: approved, transport across a membrane, chemically balanced.

Enzymes curated in Swiss-Prot (3 proteins, 3 organisms):
- Homo sapiens (Human): ABCC3, ATP-binding cassette sub-family C member 3 (O15438; physiological direction left-to-right; experimental; PMID:39993711)
- Mus musculus (Mouse): Abcc3, ATP-binding cassette sub-family C member 3 (B2RX12; physiological direction left-to-right; by similarity)
- Rattus norvegicus (Rat): Abcc3, ATP-binding cassette sub-family C member 3 (O88563; physiological direction left-to-right; by similarity)

Literature: PMID:39993711
